MNXR158438: Cholestanetriol 26-Monooxygenase

Reaction: H(+) + O2 + NADPH + 5Beta-Cholestan-3Alpha,7Alpha,12Alpha,24(S)-Tetrol = NADP(+) + 5Beta-Cholestan-3Alpha,7Alpha,12Alpha,24(S),27-Pentol + H2O
Mass and charge balanced.
Compounds:
- H(+) (MNXM1; mnx:PROTON), H, charge 1, SMILES [H+]
- O2 (MNXM735438; chebi:15379), O2, charge 0, SMILES O=O
- NADPH (MNXM738702; chebi:57783), C21H26N7O17P3, charge -4, SMILES NC(=O)C1=CN([C@@H]2O[C@H](COP(=O)([O-])OP(=O)([O-])OC[C@H]3O[C@@H](N4C=NC5=C4N=CN=C5N)[C@H](OP(=O)([O-])[O-])[C@@H]3O)[C@@H](O)[C@H]2O)C=CC1
- 5Beta-Cholestan-3Alpha,7Alpha,12Alpha,24(S)-Tetrol (MNXM744561; biggM:M01077), C27H48O4, charge 0, SMILES CC(C)[C@@H](O)CC[C@@H](C)C1CCC2C3C(C[C@H](O)[C@@]21C)[C@@]1(C)CC[C@@H](O)CC1C[C@H]3O
- NADP(+) (MNXM5; chebi:58349), C21H25N7O17P3, charge -3, SMILES NC(=O)C1=CC=C[N+]([C@@H]2O[C@H](COP(=O)([O-])OP(=O)([O-])OC[C@H]3O[C@@H](N4C=NC5=C4N=CN=C5N)[C@H](OP(=O)([O-])[O-])[C@@H]3O)[C@@H](O)[C@H]2O)=C1
- 5Beta-Cholestan-3Alpha,7Alpha,12Alpha,24(S),27-Pentol (MNXM744560; biggM:M01076), C27H48O5, charge 0, SMILES CC(CO)CC(O)C[C@@](C)(O)[C@H]1CC[C@@]2(O)[C@@H]3CC[C@@H]4CCCC[C@]4(C)[C@H]3CC[C@]12CO
- H2O (WATER; mnx:WATER), H2O, charge 0, SMILES [H]O[H]

The same reaction in each source database:
- BiGG HMR_1746 (Cholestanetriol 26-Monooxygenase): H2O H2O + Nicotinamide adenine dinucleotide phosphate + 5Beta-Cholestan-3Alpha,7Alpha,12Alpha,24(S),27-Pentol = H+ + Nicotinamide adenine dinucleotide phosphate - reduced + O2 O2 + 5Beta-Cholestan-3Alpha,7Alpha,12Alpha,24(S)-Tetrol
